MNXR169696: reaction in the MetaNetX namespace

Reaction: reduced [NADPH--hemoprotein reductase] (MNXM1090405) + all-trans-retinoate (MNXM1364381) + O2 (MNXM735438) = oxidized [NADPH--hemoprotein reductase] (MNXM1090406) + all-trans-(4S)-hydroxyretinoate (MNXM162648) + H2O (WATER)
Not balanced or not checked.
Compounds:
- reduced [NADPH--hemoprotein reductase] (MNXM1090405; rheaG:11964)
- all-trans-retinoate (MNXM1364381; chebi:35291), C20H27O2, charge -1, SMILES CC1=C(/C=C/C(C)=C/C=C/C(C)=C/C(=O)[O-])C(C)(C)CCC1
- O2 (MNXM735438; chebi:15379), O2, charge 0, SMILES O=O
- oxidized [NADPH--hemoprotein reductase] (MNXM1090406; rheaG:11965)
- all-trans-(4S)-hydroxyretinoate (MNXM162648; chebi:134185), C20H27O3, charge -1, SMILES CC1=C(/C=C/C(C)=C/C=C/C(C)=C/C(=O)[O-])C(C)(C)CC[C@@H]1O
- H2O (WATER; mnx:WATER), H2O, charge 0, SMILES [H]O[H]

The same reaction in each source database:
- Rhea 51492: all-trans-retinoate + reduced [NADPH--hemoprotein reductase] + O2 = all-trans-(4S)-hydroxyretinoate + oxidized [NADPH--hemoprotein reductase] + H2O + H(+)
